MNXR134499: reaction in the MetaNetX namespace

Reaction: Indole-3-acetaldoxime (MNXM1106910) = (Z)-glucobrassicin (MNXM1370102)
Not balanced or not checked.
Compounds:
- Indole-3-acetaldoxime (MNXM1106910; seedM:cpd03466)
- (Z)-glucobrassicin (MNXM1370102; chebi:187898), C16H19N2O9S2, charge -1, SMILES O=S(=O)([O-])O/N=C(/CC1=CNC2=CC=CC=C12)S[C@@H]1O[C@H](CO)[C@@H](O)[C@H](O)[C@H]1O

The same reaction in each source database:
- ModelSEED rxn03401: Indole-3-acetaldoxime = Glucobrassicin
